Crlf2: innate immunity interactions
Curated in InnateDB. Organism: Mus musculus.

Tslp physically associates with Crlf2 (physical association). anti tag coimmunoprecipitation, epithelial cell, embryonic kidney cell line, PMID 10881176
Tslp physically associates with Crlf2 (physical association). protein cross-linking with a bifunctional reagent, fibroblast, kidney, PMID 10974032
Tslp physically associates with Crlf2 (physical association). protein cross-linking with a bifunctional reagent, pre-B cell, pre-B-lymphocyte cell line, PMID 10974032; protein cross-linking with a bifunctional reagent, epithelial cell, embryonic kidney cell line, PMID 10881176
Tslp physically associates with Crlf2 (physical association). protein cross-linking with a bifunctional reagent, precursor B cell, PMID 10974032
Tslp, Crlf2 and IL7R form heteromeric receptor complex (complex assembly). saturation binding, fibroblast, kidney, PMID 10974032
Tslp, Crlf2 and Il7r form heteromeric receptor complex. (complex assembly). saturation binding, fibroblast, kidney, PMID 10974032